Alternate Carbon in Escherichia coli IAI1
Subsystem of iECIAI1_1343, a genome-scale metabolic model of Escherichia coli IAI1. It holds 2 reactions and 1 gene.
The model file names no subsystems; reactions are grouped by the subsystem or pathway that their identifiers have in BiGG, VMH, KEGG or MetaCyc, so a group may be only a fragment of its pathway.

1. Aconitate isomerase (spontaneous) (ACONIs), EC 5.3.3.7
   Trans-Aconitate ⇌ Cis-Aconitate  (cytosol)
   Genes: none (spontaneous)

2. Trans-aconitate methyltransferase (ACONMT), EC 2.1.1.144
   Trans-Aconitate + S-Adenosyl-L-methionine → E-3-carboxy-2-pentenedioate 6-methyl ester + S-Adenosyl-L-homocysteine  (cytosol)
   Genes: tam [ECIAI1_1531]